Curated chemical-gene interactions, Comparative Toxicogenomics Database
Organism: Homo sapiens

Interactions in context:
- PLA2G4A gene SNP affects the susceptibility to the compound (PMID 27504716)
- PRKCA gene SNP affects the susceptibility to the compound (PMID 27504716)
- PRKD1 gene SNP affects the susceptibility to the compound (PMID 27504716)

Compound: Disinfectants (MeSH D004202)
